# microglia
Organism: Homo sapiens
Source: EMBRACE, flag

Members (207):
1. A0A087WTB5, A0A0A0MSV6, A0A0C4DG17, ABCA1, ADAM15, ADAM17, ADCY7, ADCY9, ADIPOR1, ADRB2, ALB, AMHR2, ANGPT4, ANXA1, APOE, AREG, ARF1, ASGR1, ASGR2, ASIC3, ATP6AP2, AVPR2, B2M, BMP10, BMP2, C1QA, C3, C3AR1, C3W5P5, C5AR1, C5AR2, CALR, CAMP, CCL11, CCL13, CCL22, CCL25, CCL4, CCL4L1, CCL7, CCL8, CD14, CD180, CD36, CD3G, CD4, CD48, CD5, CD53, CD5L
2. CD63, CD72, CD74, CD79A, CD9, CHAD, CLCF1, CMKLR1, CSF1, CSF1R, CSF3R, CX3CR1, CXCL10, CXCL16, CXCR3, CXCR6, EBI3, EPGN, EPHA1, EPOR, F11R, F13A1, F8, F9, FCN1, FCN2, FPR1, GAL, GAS6, GHRL, GLP2R, GP1BA, GP9, GPI, GRIN2C, H3BM21, HFE, HGF, HP, HPR, HRAS, HSP90AA1, ICAM1, IGF1, IL10, IL10RA, IL13, IL15, IL15RA, IL16
3. IL17F, IL17RA, IL18, IL18R1, IL18RAP, IL1A, IL1B, IL1R2, IL1RN, IL27, IL31, IL4R, IL6ST, IL7R, ITGA5, ITGA6, ITGA9, ITGAE, ITGAL, ITGB3, ITGB7, JMJD6, KCND1, LIF, LIPH, LPAR2, LPL, LTB, LTF, LY86, LYVE1, MAG, MATN1, MERTK, MMP12, MMP2, NCSTN, NECTIN2, NPNT, NRG4, NT5E, OPRM1, ORAI2, OSM, OSTN, OXT, P2RX7, P2RY12, P4HB, PF4
4. PF4V1, PGAP6, PKM, PLAU, PLAUR, PLGRKT, PLXNB2, PLXNB3, PROS1, PSAP, PSEN1, PTGS2, PTPRA, QRFP, RAMP1, RPS19, RTN4RL1, S100A8, S1PR4, SDC4, SELL, SEMA4A, SEMA4D, SERPINE2, SLPI, SPINT1, SYTL3, TCN2, TG, TGFA, TGFB1, TGFBR1, TGFBR2, TLR1, TLR4, TLR9, TMEM222, TNF, TNFRSF11A, TNFRSF12A, TNFRSF13B, TNFRSF14, TNFRSF17, TNFRSF1A, TNFRSF1B, TNFSF11, TNFSF12, TNFSF13B, TNFSF14, TNFSF18
5. TNFSF8, TRAF2, TREM2, TYROBP, UCN2, VEGFB, VIPR1